Alternate Carbon Metabolism in Escherichia coli BL21(DE3)
Subsystem of iECD_1391, a genome-scale metabolic model of Escherichia coli BL21(DE3). It holds 192 reactions and 167 genes.

1. 3-hydroxycinnamate hydroxylase, EC 1.14.13.127
   3-hydroxycinnamic acid + H+ + NADH + O2 → 2,3-dihydroxicinnamic acid + H2O + NAD+  (cytosol)
   Genes: mhpA

2. 2,3-dihydroxycinnamate 1,2-dioxygenase, EC 1.13.11.16
   2,3-dihydroxicinnamic acid + O2 → H+ + 2-hydroxy-6-ketononatrienedioate  (cytosol)
   Genes: mhpB

3. 2-hydroxy-6-ketononotrienedioate hydrolase, EC 3.7.1.14
   H2O + 2-hydroxy-6-ketononatrienedioate → Fumarate + H+ + 2-Oxopent-4-enoate  (cytosol)
   Genes: mhpC

4. 2-oxopent-4-enoate hydratase, EC 4.2.1.80
   H2O + 2-Oxopent-4-enoate → 4-Hydroxy-2-oxopentanoate  (cytosol)
   Genes: mhpD

5. 4-hydroxy-2-oxopentanoate aldolase, EC 4.1.3.39, 4.1.2.n4
   4-Hydroxy-2-oxopentanoate → Acetaldehyde + Pyruvate  (cytosol)
   Genes: mhpE

6. Aldehyde dehydrogenase (acetaldehyde, NAD), EC 1.2.1.3, 1.2.1.5
   Acetaldehyde + H2O + NAD+ → Acetate + 2 H+ + NADH  (cytosol)
   Genes: aldH

7. Aldehyde dehydrogenase (acetaldehyde, NADP), EC 1.2.1.4, 1.2.1.-, 1.2.1.5
   Acetaldehyde + H2O + NADP+ → Acetate + 2 H+ + NADPH  (cytosol)
   Genes: aldB

8. 2-dehydro-3-deoxy-6-phosphogalactonate aldolase, EC 4.1.2.21, 4.1.2.55
   2-Dehydro-3-deoxy-D-galactonate 6-phosphate ⇌ Glyceraldehyde 3-phosphate + Pyruvate  (cytosol)
   Genes: dgoA

9. Tagatose-bisphosphate aldolase, EC 4.1.2.40
   D-Tagatose 1,6-biphosphate ⇌ Dihydroxyacetone phosphate + Glyceraldehyde 3-phosphate  (cytosol)
   Genes: (agaZ and agaY) or (gatZ and gatY)

10. L-fuculose 1-phosphate aldolase, EC 4.1.2.17
   L-Fuculose 1-phosphate ⇌ Dihydroxyacetone phosphate + L-Lactaldehyde  (cytosol)
   Genes: ygbL

11. Glycerol-3-phosphate dehydrogenase (NADP), EC 1.1.1.94
   Glycerol 3-phosphate + NADP+ ⇌ Dihydroxyacetone phosphate + H+ + NADPH  (cytosol)
   Genes: gpsA

12. Rhamnulose-1-phosphate aldolase, EC 4.1.2.19
   L-Rhamnulose 1-phosphate ⇌ Dihydroxyacetone phosphate + L-Lactaldehyde  (cytosol)
   Genes: rhaD

13. Lactaldehyde dehydrogenase, EC 1.2.1.22
   H2O + L-Lactaldehyde + NAD+ → 2 H+ + L-Lactate + NADH  (cytosol)
   Genes: aldA

14. Lacaldehyde reductase (S-propane-1,2-diol forming), EC 1.1.1.77
   H+ + L-Lactaldehyde + NADH ⇌ (S)-Propane-1,2-diol + NAD+  (cytosol)
   Genes: fucO

15. Methylisocitrate lyase, EC 4.1.3.30
   Methylisocitrate ⇌ Pyruvate + Succinate  (cytosol)
   Genes: prpB

16. Propanoyl-CoA: succinate CoA-transferase, EC 2.8.3.1
   Propanoyl-CoA + Succinate → Propionate (n-C3:0) + Succinyl-CoA  (cytosol)
   Genes: ygfH

17. Acetate-CoA ligase (ADP-forming), EC 6.2.1.13
   ATP + CoA + Propionate (n-C3:0) → ADP + Phosphate + Propanoyl-CoA  (cytosol)
   Genes: acs

18. 2-methylcitrate synthase, EC 2.3.3.5
   H2O + Oxaloacetate + Propanoyl-CoA → 2-Methylcitrate + CoA + H+  (cytosol)
   Genes: prpC

19. 2-methylcitrate dehydratase, EC 4.2.1.79
   2-Methylcitrate → Cis-2-Methylaconitate + H2O  (cytosol)
   Genes: prpD

20. 2-methylisocitrate dehydratase, EC 4.2.1.99
   Cis-2-Methylaconitate + H2O ⇌ Methylisocitrate  (cytosol)
   Genes: acnB

21. Phosphate acetyltransferase, EC 2.3.1.8, 2.3.1.222
   Phosphate + Propanoyl-CoA → CoA + Propanoyl phosphate  (cytosol)
   Genes: pta

22. Propionate kinase, EC 2.7.2.15
   ADP + Propanoyl phosphate ⇌ ATP + Propionate (n-C3:0)  (cytosol)
   Genes: tdcD

23. Methylmalonyl-CoA mutase
   Succinyl-CoA → (S)-Methylmalonyl-CoA  (cytosol)
   Genes: sbm

24. Methylmalonyl-CoA decarboxylase, EC 4.1.1.9, 4.1.1.41
   H+ + (S)-Methylmalonyl-CoA → CO2 + Propanoyl-CoA  (cytosol)
   Genes: ygfG

25. Methylmalonyl-CoA mutase, EC 5.4.99.2
   Succinyl-CoA → (R)-Methylmalonyl-CoA  (cytosol)
   Genes: sbm

26. 3-(3-hydroxy-phenyl)propionate hydroxylase, EC 1.14.13.127
   3-(3-hydroxy-phenyl)propionate + H+ + NADH + O2 → 3-(2,3-Dihydroxyphenyl)propanoate + H2O + NAD+  (cytosol)
   Genes: mhpA

27. 2,3-dihydroxypheylpropionate 1,2-dioxygenase, EC 1.13.11.16
   3-(2,3-Dihydroxyphenyl)propanoate + O2 → H+ + 2-Hydroxy-6-oxonona-2,4-diene-1,9-dioate  (cytosol)
   Genes: mhpB

28. 2-hydroxy-6-ketonona-2,4-dienedioic acid hydrolase, EC 3.7.1.14
   H2O + 2-Hydroxy-6-oxonona-2,4-diene-1,9-dioate → H+ + 2-Oxopent-4-enoate + Succinate  (cytosol)
   Genes: mhpC

29. Alpha-amylase
   1,4-alpha-D-glucan → Maltohexaose  (cytosol)
   Genes: yedL

30. Amylomaltase (maltohexaose), EC 2.4.1.25
   Maltose + Maltohexaose → D-Glucose + Maltoheptaose  (cytosol)
   Genes: malQ

31. D-glucose O-acetyltransferase, EC 2.3.1.79
   Acetyl-CoA + D-Glucose ⇌ 6-Acetyl-D-glucose + CoA  (cytosol)
   Genes: maa

32. Xylose isomerase, EC 5.3.1.5
   D-Glucose ⇌ D-Fructose  (cytosol)
   Genes: xylA

33. Hexokinase (D-fructose:ATP), EC 2.7.1.1, 2.7.1.4
   ATP + D-Fructose → ADP + D-Fructose 6-phosphate + H+  (cytosol)
   Genes: yajF

34. Allulose 6-phosphate epimerase, EC 5.1.3.-
   Allulose 6-phosphate ⇌ D-Fructose 6-phosphate  (cytosol)
   Genes: alsE

35. D-fructose 6-phosphate phosphatase
   D-Fructose 6-phosphate + H2O → D-Fructose + Phosphate  (cytosol)
   Genes: ybiV

36. Mannitol-1-phosphate 5-dehydrogenase, EC 1.1.1.17
   D-Mannitol 1-phosphate + NAD+ ⇌ D-Fructose 6-phosphate + H+ + NADH  (cytosol)
   Genes: mtlD

37. Mannose-6-phosphate isomerase, EC 5.3.1.8
   D-Mannose 6-phosphate ⇌ D-Fructose 6-phosphate  (cytosol)
   Genes: manA

38. Sorbitol-6-phosphate dehydrogenase, EC 1.1.1.140
   NAD+ + D-Sorbitol 6-phosphate ⇌ D-Fructose 6-phosphate + H+ + NADH  (cytosol)
   Genes: srlD

39. Maltodextrin glucosidase (maltoheptaose), EC 3.2.1.20
   H2O + Maltoheptaose → D-Glucose + Maltohexaose  (cytosol)
   Genes: malZ

40. Maltodextrin glucosidase (maltohexaose), EC 3.2.1.20
   H2O + Maltohexaose → D-Glucose + Maltopentaose  (cytosol)
   Genes: malZ

41. Amylomaltase (maltopentaose), EC 2.4.1.25
   Maltose + Maltopentaose → D-Glucose + Maltohexaose  (cytosol)
   Genes: malQ

42. Maltodextrin phosphorylase (maltohexaose), EC 2.4.1.1
   Maltohexaose + Phosphate ⇌ D-Glucose 1-phosphate + Maltopentaose  (cytosol)
   Genes: malP

43. Phosphoglucomutase, EC 5.4.2.2, 5.4.2.8, 5.4.2.5
   D-Glucose 1-phosphate ⇌ D-Glucose 6-phosphate  (cytosol)
   Genes: yqaB or pgm

44. Fructoselysine phosphate deglycase
   Fructoselysine Phosphate + H2O ⇌ D-Glucose 6-phosphate + L-Lysine  (cytosol)
   Genes: yhfN

45. Alpha,alpha-trehalose-phosphate synthase (UDP-forming), EC 2.4.1.15
   D-Glucose 6-phosphate + UDPglucose → H+ + Alpha,alpha'-Trehalose 6-phosphate + UDP  (cytosol)
   Genes: otsA

46. Trehalose-6-phosphate hydrolase, EC 3.2.1.93, 3.2.1.122
   H2O + Alpha,alpha'-Trehalose 6-phosphate → D-Glucose 6-phosphate + D-Glucose  (cytosol)
   Genes: treC

47. Trehalose-phosphatase, EC 3.1.3.12
   H2O + Alpha,alpha'-Trehalose 6-phosphate → Phosphate + Trehalose  (cytosol)
   Genes: otsB

48. Alpha,alpha-trehalase, EC 3.2.1.28
   H2O + Trehalose → 2 D-Glucose  (cytosol)
   Genes: treF

49. Maltodextrin phosphorylase (maltopentaose), EC 2.4.1.1
   Maltopentaose + Phosphate ⇌ D-Glucose 1-phosphate + Maltotetraose  (cytosol)
   Genes: malP

50. Maltodextrin phosphorylase (maltoheptaose), EC 2.4.1.1
   Maltoheptaose + Phosphate ⇌ D-Glucose 1-phosphate + Maltohexaose  (cytosol)
   Genes: malP

51. Amylomaltase (maltotetraose), EC 2.4.1.25
   Maltose + Maltotetraose → D-Glucose + Maltopentaose  (cytosol)
   Genes: malQ

52. Maltodextrin glucosidase (maltopentaose), EC 3.2.1.20, 3.2.1.74
   H2O + Maltopentaose → D-Glucose + Maltotetraose  (cytosol)
   Genes: malZ

53. Maltodextrin glucosidase (maltotetraose)
   H2O + Maltotetraose → D-Glucose + Maltotriose  (cytosol)
   Genes: malZ

54. Amylomaltase (maltotriose), EC 2.4.1.25
   Maltose + Maltotriose → D-Glucose + Maltotetraose  (cytosol)
   Genes: malQ

55. Maltodextrin glucosidase (maltotriose), EC 3.2.1.20
   H2O + Maltotriose → D-Glucose + Maltose  (cytosol)
   Genes: malZ

56. Maltose O-acetyltransferase, EC 2.3.1.79
   Acetyl-CoA + Maltose ⇌ Acetyl-maltose + CoA  (cytosol)
   Genes: maa

57. Alpha-amylase (periplasm)
   1,4-alpha-D-glucan → Maltohexaose  (periplasm)
   Genes: malS

58. Arbutin 6-phosphate glucohydrolase, EC 3.2.1.86
   Arbutin 6-phosphate + H2O → D-Glucose 6-phosphate + Hydroquinone  (cytosol)
   Genes: bglA

59. Acetyl-CoA:acetoacetyl-CoA transferase, EC 2.8.3.9, 2.8.3.8
   Acetoacetate + Acetyl-CoA → Acetoacetyl-CoA + Acetate  (cytosol)
   Genes: atoD and atoA

60. N-acetylmuramate 6-phosphate hydrolase, EC 4.2.1.126
   N-acetylmuramate 6-phosphate + H2O → N-Acetyl-D-glucosamine 6-phosphate + D-Lactate  (cytosol)
   Genes: yfeU

61. N-acetylglucosamine-6-phosphate deacetylase, EC 3.5.1.25
   N-Acetyl-D-glucosamine 6-phosphate + H2O → Acetate + D-Glucosamine 6-phosphate  (cytosol)
   Genes: nagA

62. Glucosamine-6-phosphate deaminase, EC 3.5.99.6
   D-Glucosamine 6-phosphate + H2O → D-Fructose 6-phosphate + Ammonium  (cytosol)
   Genes: nagB

63. N-acetylmannosamine 6-phosphate epimerase, EC 5.1.3.9
   N-Acetyl-D-mannosamine 6-phosphate ⇌ N-Acetyl-D-glucosamine 6-phosphate  (cytosol)
   Genes: nanE

64. N-Acetylneuraminate lyase, EC 4.1.3.3
   N-Acetylneuraminate → N-Acetyl-D-mannosamine + Pyruvate  (cytosol)
   Genes: nanA

65. N-acetyl-D-mannosamine kinase, EC 2.7.1.60
   N-Acetyl-D-mannosamine + ATP → N-Acetyl-D-mannosamine 6-phosphate + ADP + H+  (cytosol)
   Genes: nanK

66. Adenosine hydrolase, EC 3.2.2.8, 3.2.2.7, 3.2.2.1
   Adenosine + H2O → Adenine + D-Ribose  (cytosol)
   Genes: rihC

67. Ribokinase, EC 2.7.1.15
   ATP + D-Ribose → ADP + H+ + Alpha-D-Ribose 5-phosphate  (cytosol)
   Genes: rbsK

68. Phosphopentomutase, EC 5.4.2.7, 5.4.2.2
   Alpha-D-Ribose 1-phosphate ⇌ Alpha-D-Ribose 5-phosphate  (cytosol)
   Genes: yhfW or deoB

69. Ribose 5-phosphate phosphatase
   H2O + Alpha-D-Ribose 5-phosphate → Phosphate + D-Ribose  (cytosol)
   Genes: ybiV

70. Alcohol dehydrogenase (glycerol), EC 1.1.1.72, 1.1.1.21
   D-Glyceraldehyde + H+ + NADH ⇌ Glycerol + NAD+  (cytosol)
   Genes: frmA

71. Glycerol dehydrogenase, EC 1.1.1.6
   Glycerol + NAD+ → Dihydroxyacetone + H+ + NADH  (cytosol)
   Genes: gldA

72. Dihydroxyacetone phosphotransferase, EC 2.7.1.121
   Dihydroxyacetone + Phosphoenolpyruvate → Dihydroxyacetone phosphate + Pyruvate  (cytosol)
   Genes: dhaK and dhaL and dhaM and ptsH and ptsI

73. Glycerol kinase, EC 2.7.1.30
   ATP + Glycerol → ADP + Glycerol 3-phosphate + H+  (cytosol)
   Genes: glpK

74. Glycerol-3-phosphatase, EC 3.1.3.2, 3.1.3.21
   Glycerol 3-phosphate + H2O → Glycerol + Phosphate  (cytosol)
   Genes: ybiV

75. Aldehyde dehydrogenase (phenylacetaldehyde, NAD), EC 1.2.1.5, 1.2.1.39
   H2O + NAD+ + Phenylacetaldehyde ⇌ 2 H+ + NADH + Phenylacetic acid  (cytosol)
   Genes: feaB

76. Aldehyde dehydrogenase (propanal, NADP)
   H2O + NADP+ + Propanal → 2 H+ + NADPH + Propionate (n-C3:0)  (cytosol)
   Genes: aldB

77. Aldehyde dehydrogenase (butanal, NAD)
   Butanal + H2O + NAD+ → Butyrate (n-C4:0) + 2 H+ + NADH  (cytosol)

78. Acetyl-CoA:butyrate-CoA transferase, EC 2.8.3.8
   Acetyl-CoA + Butyrate (n-C4:0) → Acetate + Butanoyl-CoA  (cytosol)
   Genes: atoD and atoA

79. Allose kinase, EC 2.7.1.55
   D-Allose + ATP → ADP + D-Allose 6-phosphate + H+  (cytosol)
   Genes: alsK

80. Allose 6-phosphate isomerase, EC 5.3.1.6
   D-Allose 6-phosphate ⇌ Allulose 6-phosphate  (cytosol)
   Genes: rpiB

81. Allantoate amidohydrolase, EC 3.5.3.9
   Allantoate + 2 H2O + 2 H+ → CO2 + 2 Ammonium + (-)-Ureidoglycolate  (cytosol)
   Genes: allC

82. Ureidoglycolate dehydrogenase, EC 1.1.1.154, 1.1.1.350
   NAD+ + (-)-Ureidoglycolate → H+ + NADH + Oxalureate  (cytosol)
   Genes: allD

83. Altronate hydrolase, EC 4.2.1.7
   D-Altronate → 2-Dehydro-3-deoxy-D-gluconate + H2O  (cytosol)
   Genes: uxaA

84. 2-dehydro-3-deoxygluconokinase, EC 2.7.1.45, 2.7.1.178
   2-Dehydro-3-deoxy-D-gluconate + ATP → 2-Dehydro-3-deoxy-D-gluconate 6-phosphate + ADP + H+  (cytosol)
   Genes: kdgK

85. L-ascorbate 6-phosphate lactonase, EC 3.1.1.-
   L-ascorbate-6-phosphate + H2O → 3-keto-L-gulonate-6-phosphate + H+  (cytosol)
   Genes: yjfR

86. 3-keto-L-gulonate 6-phosphate decarboxylase, EC 4.1.1.85
   3-keto-L-gulonate-6-phosphate + H+ → CO2 + L-Xylulose 5-phosphate  (cytosol)
   Genes: sgaH or sgbH

87. L-xylulose 5-phosphate 3-epimerase, EC 5.-.-.-, 5.1.3.22
   L-Xylulose 5-phosphate → L-Ribulose 5-phosphate  (cytosol)
   Genes: sgaU

88. L-ribulose-phosphate 4-epimerase, EC 5.1.3.4
   L-Ribulose 5-phosphate ⇌ D-Xylulose 5-phosphate  (cytosol)
   Genes: sgaE or sgbE or araD

89. L-arabinose isomerase, EC 5.3.1.4, 5.3.1.5
   L-Arabinose ⇌ L-Ribulose  (cytosol)
   Genes: araA

90. L-ribulokinase (L-ribulose), EC 2.7.1.16
   ATP + L-Ribulose → ADP + H+ + L-Ribulose 5-phosphate  (cytosol)
   Genes: araB

91. Cinnamate dioxygenase, EC 1.14.12.19
   Trans-Cinnamate + H+ + NADH + O2 → Cis-3-(3-carboxyethenyl)-3,5-cyclohexadiene-1,2-diol + NAD+  (cytosol)
   Genes: hcaE and hcaF and hcaC and hcaD

92. 2,3-dihydroxycinnamate dehydrogenase, EC 1.3.1.87
   Cis-3-(3-carboxyethenyl)-3,5-cyclohexadiene-1,2-diol + NAD+ → 2,3-dihydroxicinnamic acid + H+ + NADH  (cytosol)
   Genes: hcaB

93. Cytidine hydrolase, EC 3.2.2.3, 3.2.2.8
   Cytidine + H2O → Cytosine + D-Ribose  (cytosol)
   Genes: rihB or rihA or rihC

94. 2,3-diaminopropionate amonnia lyase, EC 4.3.1.15
   2,3-diaminopropionate + H2O → 2 Ammonium + Pyruvate  (cytosol)
   Genes: ygeX

95. Diacetylchitobiose-6-phosphate hydrolase
   Diacetylchitobiose-6-phosphate + H2O → N-Acetyl-D-glucosamine 6-phosphate + N-Acetyl-D-glucosamine  (cytosol)
   Genes: celF

96. Dihydropteridine reductase, EC 1.5.1.34
   6,7-Dihydropteridine + 3 H+ + NADPH → NADP+ + 5,6,7,8-tetrahydropteridine  (cytosol)
   Genes: nfnB Closed in the default model.

97. Dihydropteridine reductase (NADH), EC 1.5.1.34
   6,7-Dihydropteridine + 3 H+ + NADH → NAD+ + 5,6,7,8-tetrahydropteridine  (cytosol)
   Genes: nfnB Closed in the default model.

98. 2,5-diketo-D-gluconate reductase
   2,5-diketo-D-gluconate + H+ + NADPH → 2-Dehydro-L-gulonate + NADP+  (cytosol)
   Genes: dkgB or dkgA

99. 2-Dehydro-L-gulonate reductase to gluconate (NADH)
   2-Dehydro-L-gulonate + H+ + NADH → D-Gluconate + NAD+  (cytosol)
   Genes: tkrA

100. 5-dehydro-D-gluconate reductase, EC 1.1.1.69
   5-Dehydro-D-gluconate + H+ + NADPH ⇌ D-Gluconate + NADP+  (cytosol)
   Genes: idnO

101. Gluconokinase, EC 2.7.1.12
   ATP + D-Gluconate → 6-Phospho-D-gluconate + ADP + H+  (cytosol)
   Genes: idnK or gntK

102. 2-Dehydro-L-gulonate reductase to gluconate (NADPH)
   2-Dehydro-L-gulonate + H+ + NADPH → D-Gluconate + NADP+  (cytosol)
   Genes: tkrA

103. 2-dehydro-L-gulonate reductase (NADH)
   2-Dehydro-L-gulonate + H+ + NADH → L-Idonate + NAD+  (cytosol)
   Genes: tkrA

104. L-idonate 5-dehydrogenase, EC 1.1.1.264, 1.1.1.366
   5-Dehydro-D-gluconate + H+ + NADH ⇌ L-Idonate + NAD+  (cytosol)
   Genes: idnD

105. 2-dehydro-L-gulonate reductase (NADPH)
   2-Dehydro-L-gulonate + H+ + NADPH → L-Idonate + NADP+  (cytosol)
   Genes: tkrA

106. 2,5-diketo-D-gluconate reductase (NADH)
   2,5-diketo-D-gluconate + H+ + NADH → 5-Dehydro-D-gluconate + NAD+  (cytosol)
   Genes: tkrA

107. L-indonate 5-dehydrogenase (NADP), EC 1.1.1.264
   5-Dehydro-D-gluconate + H+ + NADPH → L-Idonate + NADP+  (cytosol)
   Genes: idnD

108. 2,5-diketo-D-gluconate reductase (NADPH), EC 1.1.1.215
   2,5-diketo-D-gluconate + H+ + NADPH → 5-Dehydro-D-gluconate + NADP+  (cytosol)
   Genes: tkrA

109. D(-)-tartrate dehydratase, EC 4.2.1.81
   D-tartrate → H2O + Oxaloacetate  (cytosol)
   Genes: fumA

110. 2,3 dioxo-L-gulonate reductase, EC 1.1.1.130
   2,3-Dioxo-L-gulonate + H+ + NADH → 3-Dehydro-L-gulonate + NAD+  (cytosol)
   Genes: yiaK

111. 3-keto-L-gulonate kinase, EC 2.7.1.53
   3-Dehydro-L-gulonate + ATP → 3-keto-L-gulonate-6-phosphate + ADP + H+  (cytosol)
   Genes: lyxK

112. L-fucose isomerase, EC 5.3.1.3
   L-Fucose ⇌ L-fuculose  (cytosol)
   Genes: fucI

113. L-fuculokinase, EC 2.7.1.51
   ATP + L-fuculose → ADP + L-Fuculose 1-phosphate + H+  (cytosol)
   Genes: fucK

114. Fructose-1-phosphate kinase, EC 2.7.1.56
   ATP + D-Fructose 1-phosphate → ADP + D-Fructose 1,6-bisphosphate + H+  (cytosol)
   Genes: fruK

115. Fructoselysine 3-epimerase
   Psicoselysine ⇌ Fructoselysine  (cytosol)
   Genes: frlC

116. Fructoselysine Kinase
   ATP + Fructoselysine → ADP + Fructoselysine Phosphate + H+  (cytosol)
   Genes: yhfQ

117. Glycerol-2-phosphate phosphatase, EC 3.1.3.19
   Glycerol 2-phosphate + H2O → Glycerol + Phosphate  (cytosol)
   Genes: suhB

118. Glycerol 2-phosphate phosphatase (periplasmic), EC 3.1.3.19
   Glycerol 2-phosphate + H2O → Glycerol + Phosphate  (periplasm)
   Genes: aphA

119. Galactarate dehydratase, EC 4.2.1.42
   D-Galactarate → 5-Dehydro-4-deoxy-D-glucarate + H2O  (cytosol)
   Genes: garD

120. 5-dehydro-4-deoxyglucarate aldolase, EC 4.1.2.20
   5-Dehydro-4-deoxy-D-glucarate → 2-Hydroxy-3-oxopropanoate + Pyruvate  (cytosol)
   Genes: garL

121. Hydroxypyruvate isomerase, EC 5.3.1.22
   Hydroxypyruvate ⇌ 2-Hydroxy-3-oxopropanoate  (cytosol)
   Genes: hyi

122. Tartronate semialdehyde reductase, EC 1.1.1.60
   2-Hydroxy-3-oxopropanoate + H+ + NADH ⇌ (R)-Glycerate + NAD+  (cytosol)
   Genes: glxR or garR

123. L-galactonate oxidoreductase, EC 1.1.1.
   L-Galactonate + NAD+ → H+ + NADH + D-Tagaturonate  (cytosol)
   Genes: yjjN

124. Glucuronate isomerase (D-galacturonate), EC 5.3.1.12
   D-Galacturonate ⇌ D-Tagaturonate  (cytosol)
   Genes: uxaC

125. Tagaturonate reductase, EC 1.1.1.58
   D-Altronate + NAD+ ⇌ H+ + NADH + D-Tagaturonate  (cytosol)
   Genes: uxaB

126. Galactonate dehydratase, EC 4.2.1.140, 4.2.1.6
   D-Galactonate → 2-Dehydro-3-deoxy-D-galactonate + H2O  (cytosol)
   Genes: dgoD

127. 2-dehydro-3-deoxygalactonokinase, EC 2.7.1.58, 2.7.1.178
   2-Dehydro-3-deoxy-D-galactonate + ATP → 2-Dehydro-3-deoxy-D-galactonate 6-phosphate + ADP + H+  (cytosol)
   Genes: dgoK

128. Aldose-1-epimerase, EC 5.1.3.3
   Beta D-Galactose → D-Galactose  (periplasm)
   Genes: zitB

129. A-galactosidase (melibiose), EC 3.2.1.22
   H2O + Melibiose → D-Galactose + D-Glucose  (cytosol)
   Genes: melA

130. Galactokinase, EC 2.7.1.6
   ATP + D-Galactose ⇌ ADP + Alpha-D-Galactose 1-phosphate + H+  (cytosol)
   Genes: wcaK

131. Glucarate dehydratase, EC 4.2.1.40
   D-Glucarate → 5-Dehydro-4-deoxy-D-glucarate + H2O  (cytosol)
   Genes: gudX or gudD

132. Galactitol-1-phosphate dehydrogenase, EC 1.1.1.251
   Galactitol 1-phosphate + NAD+ ⇌ H+ + NADH + D-Tagatose 6-phosphate  (cytosol)
   Genes: gatD

133. Phosphofructokinase, EC 2.7.1.11, 2.7.1.144, 2.7.1.56
   ATP + D-Tagatose 6-phosphate → ADP + H+ + D-Tagatose 1,6-biphosphate  (cytosol)
   Genes: pfkA

134. Glucuronate isomerase (D-glucuronate), EC 5.3.1.12
   D-Glucuronate ⇌ D-Fructuronate  (cytosol)
   Genes: uxaC

135. Mannonate oxidoreductase, EC 1.1.1.57
   D-Mannonate + NAD+ ⇌ D-Fructuronate + H+ + NADH  (cytosol)
   Genes: uxuB

136. Hydroxypyruvate reductase (NADH), EC 1.1.1.26, 1.1.1.29, 1.1.1.81
   H+ + Hydroxypyruvate + NADH → (R)-Glycerate + NAD+  (cytosol)
   Genes: ycdW or tkrA

137. Hydroxypyruvate reductase (NADPH), EC 1.1.1.79, 1.1.1.81
   H+ + Hydroxypyruvate + NADPH → (R)-Glycerate + NADP+  (cytosol)
   Genes: ycdW or tkrA

138. Acetyl-CoA:hexanoate-CoA transferase, EC 2.8.3.8
   Acetyl-CoA + Hexanoate (n-C6:0) → Acetate + Hexanoyl-CoA (n-C6:0CoA)  (cytosol)
   Genes: atoD and atoA

139. B-galactosidase, EC 3.2.1.23, 3.2.1.108
   H2O + Lactose → D-Galactose + D-Glucose  (cytosol)
   Genes: lacZ

140. B-galactosidase, EC 3.2.1.23, 3.2.1.108
   H2O + Lactose → D-Galactose + D-Glucose  (periplasm)
   Genes: bglX

141. Lyxose isomerase, EC 5.3.1.-
   L-Lyxose → L-Xylulose  (cytosol)
   Genes: rhaA

142. L-xylulokinase, EC 2.7.1.53
   ATP + L-Xylulose → ADP + H+ + L-Xylulose 5-phosphate  (cytosol)
   Genes: araB or lyxK

143. Malate decarboxylating oxidoreductase (decarboxylating), EC 1.1.1.83
   D-Malate + NAD+ → CO2 + NADH + Pyruvate  (cytosol)
   Genes: yeaU

144. 2-O-alpha-mannosyl-6-phosphate-D-glycerate hydrolase, EC 3.2.1.170
   H2O + 2(alpha-D-Mannosyl-6-phosphate)-D-glycerate → (R)-Glycerate + D-Mannose 6-phosphate  (cytosol)
   Genes: ybgG

145. Phosphomannomutase, EC 5.4.2.8
   D-Mannose 1-phosphate ⇌ D-Mannose 6-phosphate  (cytosol)
   Genes: cpsG

146. Mannose 6-phosphate phosphatase
   H2O + D-Mannose 6-phosphate → D-Mannose + Phosphate  (cytosol)
   Genes: ybiV

147. Hexokinase (D-mannose:ATP), EC 2.7.1.1, 2.7.1.7
   ATP + D-Mannose → ADP + H+ + D-Mannose 6-phosphate  (cytosol)

148. 2-Oxobutanoate formate lyase, EC 2.3.1.54
   2-Oxobutanoate + CoA → Formate + Propanoyl-CoA  (cytosol)
   Genes: ((pflA and pflB) and yfiD) or (pflA and pflB) or (pflA and tdcE)

149. Formyl-CoA Transferase, EC 2.8.3.16
   Formyl-CoA(4-) + Oxalate ⇌ Formate + Oxalyl-CoA  (cytosol)
   Genes: yfdW

150. Oxalyl-CoA decarboxylase, EC 4.1.1.8
   H+ + Oxalyl-CoA → CO2 + Formyl-CoA(4-)  (cytosol)
   Genes: yfdU

151. Phosphoglycolate phosphatase, EC 3.1.3.18
   2-Phosphoglycolate + H2O → Glycolate + Phosphate  (cytosol)
   Genes: gph

152. Glycolate oxidase
   Glycolate + Ubiquinone-8 → Glyoxylate + Ubiquinol-8  (cytosol)
   Genes: glcD and glcF and glcE

153. Glycolate oxidase
   Glycolate + Menaquinone 8 → Glyoxylate + Menaquinol 8  (cytosol)
   Genes: glcD and glcF and glcE

154. Glycolate oxidase
   2-Demethylmenaquinone 8 + Glycolate → 2-Demethylmenaquinol 8 + Glyoxylate  (cytosol)
   Genes: glcD and glcF and glcE

155. Phytase (periplasm)
   6 H2O + Myo-Inositol hexakisphosphate → Myo-Inositol + 6 Phosphate  (periplasm)
   Genes: appA

156. Phosphopentomutase 2 (deoxyribose), EC 5.4.2.7
   2-Deoxy-D-ribose 1-phosphate ⇌ 2-Deoxy-D-ribose 5-phosphate  (cytosol)
   Genes: deoB

157. Deoxyribose-phosphate aldolase, EC 4.1.2.4
   2-Deoxy-D-ribose 5-phosphate → Acetaldehyde + Glyceraldehyde 3-phosphate  (cytosol)
   Genes: deoC

158. Phenylpropanoate Dioxygenase, EC 1.14.12.19
   H+ + NADH + O2 + Phenylpropanoate → Cis-3-(3-carboxyethyl)-3,5-cyclohexadiene-1,2-diol + NAD+  (cytosol)
   Genes: hcaE and hcaF and hcaC and hcaD

159. 2,3-dihydroxyphenylpropionate dehydrogenase, EC 1.3.1.87
   Cis-3-(3-carboxyethyl)-3,5-cyclohexadiene-1,2-diol + NAD+ → 3-(2,3-Dihydroxyphenyl)propanoate + H+ + NADH  (cytosol)
   Genes: hcaB

160. Ribose 1-phosphokinase
   ATP + Alpha-D-Ribose 1-phosphate → ADP + H+ + D-Ribose 1,5-bisphosphate  (cytosol)

161. Ribose-1,5-bisphosphokinase, EC 2.7.4.23
   ATP + D-Ribose 1,5-bisphosphate → ADP + 5-Phospho-alpha-D-ribose 1-diphosphate  (cytosol)
   Genes: phnN

162. Ribose 5-phosphate phosphatase
   H2O + Alpha-D-Ribose 5-phosphate → Phosphate + D-Ribose  (periplasm)
   Genes: aphA

163. L-rhamnose isomerase, EC 5.3.1.14
   L-Rhamnose ⇌ L-Rhamnulose  (cytosol)
   Genes: rhaA

164. Rhamnulokinase, EC 2.7.1.5
   ATP + L-Rhamnulose → ADP + H+ + L-Rhamnulose 1-phosphate  (cytosol)
   Genes: rhaB

165. L(+)-tartrate dehydratase, EC 4.2.1.32
   L-tartrate → H2O + Oxaloacetate  (cytosol)
   Genes: ttdA and ttdB

166. Taurine dioxygenase, EC 1.14.11.17
   2-Oxoglutarate + O2 + Taurine → Aminoacetaldehyde + CO2 + H+ + Sulfite + Succinate  (cytosol)
   Genes: tauD

167. D-mannonate hydrolyase, EC 4.2.1.8
   D-Mannonate → 2-Dehydro-3-deoxy-D-gluconate + H2O  (cytosol)
   Genes: uxuA

168. UDP-N-acetyl-D-galactosamine pyrophosphohydrolase (periplasm), EC 3.6.1.45
   H2O + UDP-N-acetyl-D-galactosamine → N-Acetyl-D-galactosamine 1-phosphate + 2 H+ + UMP  (periplasm)
   Genes: ushA

169. N-acetyl-D-galactosamine 1-phosphatase (periplasm), EC 3.1.3.10
   N-Acetyl-D-galactosamine 1-phosphate + H2O → N-Acetyl-D-galactosamine + Phosphate  (periplasm)

170. UDP-N-acetyl-D-glucosamine pyrophosphohydrolase (periplasm), EC 3.6.1.45
   H2O + UDP-N-acetyl-D-glucosamine → N-Acetyl-D-glucosamine 1-phosphate + 2 H+ + UMP  (periplasm)
   Genes: ushA

171. N-acetyl-D-glucosamine 1-phosphatase (periplasm), EC 3.1.3.10
   N-Acetyl-D-glucosamine 1-phosphate + H2O → N-Acetyl-D-glucosamine + Phosphate  (periplasm)

172. Alpha,alpha-trehalase (periplasm), EC 3.2.1.28
   H2O + Trehalose → 2 D-Glucose  (periplasm)
   Genes: treA

173. UDPgalactose pyrophosphohydrolase, EC 3.6.1.45
   H2O + UDPgalactose → Alpha-D-Galactose 1-phosphate + 2 H+ + UMP  (periplasm)
   Genes: ushA

174. D-galactose 1-phosphatase, EC 3.1.3.94
   Alpha-D-Galactose 1-phosphate + H2O → D-Galactose + Phosphate  (periplasm)
   Genes: agp

175. UDPglucose pyrophosphohydrolase, EC 3.6.1.8, 3.6.1.45, 3.6.1.9
   H2O + UDPglucose → D-Glucose 1-phosphate + 2 H+ + UMP  (periplasm)
   Genes: ushA

176. UDP-D-glucuronate pyrophosphohydrolase (periplasm)
   H2O + UDP-D-glucuronate → D-Glucuronate 1-phosphate + 2 H+ + UMP  (periplasm)
   Genes: ushA

177. Glucuronate 1-phosphate phosphatase (periplasm)
   D-Glucuronate 1-phosphate + H2O → D-Glucuronate + Phosphate  (periplasm)

178. Uridine hydrolase, EC 3.2.2.3
   H2O + Uridine → D-Ribose + Uracil  (cytosol)
   Genes: rihB or rihA or rihC

179. Chitobiose-6-phosphate hydrolase
   Chitobiose-6-phosphate + H2O → N-Acetyl-D-glucosamine 6-phosphate + N-Acetyl-D-glucosamine  (cytosol)
   Genes: celF Closed in the default model.

180. 2hh24dd hydratase
   2-Hydroxyhepta-2-4-dienedioate + H2O → 2,4-Dihydroxyhept-2-enedioate  (cytosol)
   Genes: hpaH

181. 2hh24dd hydratase
   2-Hydroxyhepta-2-4-dienedioate + H2O ⇌ 2,4-Dihydroxyhept-2-enedioate  (cytosol)
   Genes: hpaH

182. Xylose isomerase, EC 5.3.1.5
   D-Xylose ⇌ D-Xylulose  (cytosol)
   Genes: xylA

183. Xylulokinase, EC 2.7.1.17
   ATP + D-Xylulose → ADP + H+ + D-Xylulose 5-phosphate  (cytosol)
   Genes: araB or xylB

184. L-fucose isomerase, EC 5.3.1.3
   D Arabinose ⇌ D-Ribulose  (cytosol)
   Genes: fucI

185. D-ribulokinase (D-ribulose), EC 2.7.1.16, 2.7.1.47
   ATP + D-Ribulose → ADP + H+ + D-Ribulose 5-phosphate  (cytosol)
   Genes: ECD_02649

186. Arabinose-5-phosphate isomerase, EC 5.3.1.13
   D-Ribulose 5-phosphate ⇌ D-Arabinose 5-phosphate  (cytosol)
   Genes: yrbH or gutQ

187. Galactosamine-6-phosphate isomerase
   N Acetyl D galactosamine 6 phosphate → D-Tagatose 6-phosphate  (cytosol)
   Genes: agaI

188. D Tagatose 1 phosphate kinase
   ATP + D-Tagatose-1-phosphate → ADP + H+ + D-Tagatose 1,6-biphosphate  (cytosol)
   Genes: pfkB

189. Gamma-glutamyl-gamma aminobutyric acid dehydrogenase, EC 1.2.1.-
   Gamma-glutamyl-gamma-butyraldehyde + H2O + NADP+ ⇌ Gamma-glutamyl-gamma aminobutyric acid + 2 H+ + NADPH  (cytosol)
   Genes: aldH

190. Gamma-glutamyl-gamma-aminobutyric acid hydrolase, EC 3.5.1.94
   Gamma-glutamyl-gamma aminobutyric acid + H2O → 4-Aminobutanoate + L-Glutamate  (cytosol)
   Genes: ycjL

191. Gamma glutamyl putrescine synthase, EC 6.3.1.11
   ATP + L-Glutamate + Putrescine → ADP + Gamma-glutamyl-putrescine + H+ + Phosphate  (cytosol)
   Genes: ycjK

192. Gamma glutamyl putrescine oxidase
   Gamma-glutamyl-putrescine + H2O + O2 → Gamma-glutamyl-gamma-butyraldehyde + Hydrogen peroxide + Ammonium  (cytosol)
   Genes: ordL